Pathway figure: Schematic depiction of the canonical and non-canonical Wnt pathways
Paper: Wnt signaling in multiple myeloma: a central player in disease with therapeutic potential. Ingrid Spaan, et al. J Hematol Oncol. 2018;11:67. PMC5960217, Fig. 1
Automatic matches of the figure's words to Homo sapiens gene names (unchecked): WNT1, WNT11, WNT2, WNT3A, WNT5A, APC, RHOA, CTNNB1, RYK, CDC42

Caption: Schematic depiction of the canonical and non-canonical Wnt pathways. a When the canonical Wnt pathway is inactive, a cytosolic destruction complex consisting of Axin, APC, GSK3 and CK1 is formed. By phosphorylating β-catenin, this complex marks β-catenin for ubiquitination and subsequent degradation by the proteasome. The Wnt transcription factors TCF/LEF remain repressed by Groucho. b Upon binding of a canonical Wnt ligand to the Fzd receptor and LRP5/6 co-receptor, the canonical pathway becomes activated. Dvl is recruited to the receptor complex and subsequently recruits Axin-GSK3, thereby disrupting the destruction complex. Cytosolic levels of β-catenin stabilize and translocate to the nucleus. Here, β-catenin associates with the transcriptional machinery, transcriptional co-factors, and binds to TCF/LEF. This allows for active transcription of Wnt target genes. c, d Non-canonical Wnt ligands bind to Fzd and other transmembrane proteins such as Ryk and Ror, resulting in the recruitment of Dvl. c In the PCP pathway, this can result in activation of the small GTPases RhoA, Rac, and CDC42, which influence cytoskeleton function. RhoA and Rac can also activate JNK, and subsequent AP-1 and NFAT-mediated transcriptional programs. d In the Ca2+pathway, Dvl activates heterotrimeric G proteins, resulting in a cytosolic calcium flux. This activates calcium-dependent signaling molecules including PKC, CamKII, and CaN. Both PKC and CamKII can also promote NFAT transcriptional activity
